Pretyrosine (cpd00616) in ModelSEED biochemistry

formula C10H12NO5, charge -1, mass 226.0; SMILES [NH3+][C@@H](CC1(C(=O)[O-])C=CC(O)C=C1)C(=O)[O-]; InChIKey MIEILDYWGANZNH-DSQUFTABSA-M

Synonyms: 1-[(2S)-2-azaniumyl-2-carboxylatoethyl]-4-hydroxycyclohexa-2,5-diene-1-carboxylate; L-Arogenate; L-Arogenic acid; L-arogenate; L-arogenate anion; L-arogenic acid

KEGG C00826; MetaCyc CPD-659; ChEBI 58180; BiGG Largn

Formed in:
- CO2 + L-Phenylalanine => Pretyrosine (rxn30626)
Consumed in:
- H+ + Pretyrosine => H2O + CO2 + L-Phenylalanine (rxn00490, EC 4.2.1.51, 4.2.1.91)
- NAD + Pretyrosine => NADH + CO2 + L-Tyrosine (rxn00525, EC 1.3.1.43, 1.3.1.79)
- NADP + Pretyrosine => NADPH + CO2 + L-Tyrosine (rxn00526, EC 1.3.1.78, 1.3.1.79)
- Oxaloacetate + Pretyrosine <=> L-Aspartate + Prephenate (rxn01270, EC 2.6.1.57, 2.6.1.78)
- 2-Oxoglutarate + Pretyrosine <=> L-Glutamate + Prephenate (rxn05036, EC 2.6.1.79)
- Pretyrosine + NAD-P-OR-NOP <=> CO2 + L-Tyrosine + NADH-P-OR-NOP (rxn45724, EC 1.3.1.79)